A drug

Properties
- Formula: C9H8N4O6
- Exact mass: 268.0444
- Mol weight: 268.18

Efficacy
- Antibacterial

Class
- Antibacterial
- DG01553  5-Nitrofuran antibacterial
- DG01552  Hydantoin type nitrofuran

This drug is Nifurtoinol (INN).
KEGG drug D07243
Also called: Urfadyn (TN)

Classification
- Anatomical Therapeutic Chemical (ATC) classification > J ANTIINFECTIVES FOR SYSTEMIC USE > J01 ANTIBACTERIALS FOR SYSTEMIC USE > J01X OTHER ANTIBACTERIALS > J01XE Nitrofuran derivatives > J01XE02 Nifurtoinol
- Drug groups > Antibacterial > DG01553  5-Nitrofuran antibacterial > DG01552  Hydantoin type nitrofuran
- Antimicrobials > Antibacterials > Bactericidal action > Hydantoin type nitrofuran

Comment
- ATC code: J01XE02

Cross-references
- CAS: 1088-92-2
- PubChem: 51091581
- LigandBox: D07243
- NIKKAJI: J7.253B
